Possible Homo sapiens genes, matched automatically to the figure's text: IL6, JAK1, JAK2, JAK3, TYK2, STAT1, STAT5A, STAT6, STAT2, STAT3, STAT4, STAT5B

Caption: STAT-3 signaling pathway; interleukin (IL)-6 overexpression induces STAT3 phosphorylation, which promotes uncontrolled cancer cell proliferation.
Paper: Natural Product Ginsenoside 20(S)-25-Methoxyl-Dammarane-3β, 12β, 20-Triol in Cancer Treatment: A Review of the Pharmacological Mechanisms and Pharmacokinetics. Dohyun Kim, et al. Front Pharmacol. 2020;11:521. PMC7212460, Figure 5
Pathway figure: STAT-3 signaling pathway; interleukin (IL)-6 overexpression induces STAT3 phosphorylation, which promotes uncontrolled cancer cell proliferation
